Ultra-long-chain omega-hydroxy fatty acyl-CoA synthesis
KEGG network element N01925, Homo sapiens
Type: Reference

Definition
Palmitoyl-CoA -- ELOVL1,ELOVL4 -> ULCFA -- CYP4F22 -> omega-OH-ULCFA -- FATP4 -> omega-OH-ULCFA-CoA

Steps
1. Palmitoyl-CoA is converted or moved to ULCFA (Ultra-long-chain fatty acid) by ELOVL1,ELOVL4.
2. ULCFA is converted or moved to omega-OH-ULCFA (Ultra-long-chain omega-hydroxy fatty acid) by CYP4F22.
3. omega-OH-ULCFA is converted or moved to omega-OH-ULCFA-CoA (Ultra-long-chain omega-hydroxy fatty acyl-CoA) by FATP4 (SLC27A4).

Metabolites
* Palmitoyl-CoA (C00154)
* Ultra-long-chain fatty acid (C22352)
* Ultra-long-chain omega-hydroxy fatty acid (C22353)
* Ultra-long-chain omega-hydroxy fatty acyl-CoA (C23027)

Genes
* ELOVL1; ELOVL fatty acid elongase 1 (GeneID 64834)
* ELOVL4; ELOVL fatty acid elongase 4 (GeneID 6785)
* CYP4F22; cytochrome P450 family 4 subfamily F member 22 (GeneID 126410)
* SLC27A4; solute carrier family 27 member 4 (GeneID 10999)

Network maps
* Cornified envelope formation (nt06545)

Pathways
* Cornified envelope formation (hsa04382)

Diseases
* Autosomal recessive congenital ichthyosis (H00734)
* Ichthyosis prematurity syndrome (H00741)
* Ichthyotic keratoderma, spasticity, hypomyelination, and dysmorphic facial features (H02675)
* Ichthyosis, spastic quadriplegia, and impaired intellectual development (H02935)

References
* Breiden B and Sandhoff K. The role of sphingolipid metabolism in cutaneous permeability barrier formation. Biochim Biophys Acta 1841:441-52 (2014) doi:10.1016/j.bbalip.2013.08.010
* Zaki T and Choate K. Recent advances in understanding inherited disorders of keratinization. F1000Res 7:F1000 Faculty Rev-919 (2018) doi:10.12688/f1000research.14514.1
* Yamamoto H et al. Skin permeability barrier formation by the ichthyosis-causative gene FATP4 through formation of the barrier lipid omega-O-acylceramide. Proc Natl Acad Sci U S A 117:2914-2922 (2020) doi:10.1073/pnas.1917525117
